Events in order:
1. Molecular initiating event: Histone deacetylase inhibition [molecular level]
2. Key event: Histone acetylation, increase [cellular level]
3. Key event: Increase, Cell cycle disruption [cellular level]
4. Key event: Apoptosis [cellular level]
5. Key event: Spermatocyte depletion [tissue level]
6. Adverse outcome: Testicular atrophy [organ level]

Causal links:
- Histone deacetylase inhibition -> Histone acetylation, increase (adjacent, evidence high, quantitative understanding moderate)
- Histone acetylation, increase -> Increase, Cell cycle disruption (adjacent, evidence moderate, quantitative understanding moderate)
- Increase, Cell cycle disruption -> Apoptosis (adjacent, evidence moderate, quantitative understanding moderate)
- Apoptosis -> Spermatocyte depletion (adjacent, evidence high)
- Spermatocyte depletion -> Testicular atrophy (adjacent, evidence high)
- Histone deacetylase inhibition -> Increase, Cell cycle disruption (non-adjacent, evidence high, quantitative understanding moderate)
- Histone deacetylase inhibition -> Apoptosis (non-adjacent, evidence moderate, quantitative understanding moderate)
- Histone deacetylase inhibition -> Spermatocyte depletion (non-adjacent, evidence moderate, quantitative understanding moderate)
- Histone deacetylase inhibition -> Testicular atrophy (non-adjacent, evidence moderate, quantitative understanding moderate)

Prototypical stressors: Methoxyacetic acid (CAS 625-45-6); Butyrate (CAS 461-55-2); Trichostatin A (CAS 58880-19-6); Valproate

Taxa (evidence): human (moderate), mouse (moderate), rat (high)
Life stages: Adult, reproductively mature (high)
Sex: Male (high)

Name: Histone deacetylase inhibition leading to testicular atrophy
Adverse outcome pathway 212, AOP-Wiki
OECD status: WPHA/WNT Endorsed

Abstract:
Testicular toxicity is of interest for human health risk assessment especially in terms of reproductive and developmental toxicity, however, the testicular toxicity has not been fully elucidated. Histone deacetylase inhibitors (HDIs) are approved as anti-cancer drugs since HDIs have apoptotic effects in cancer cells. HDIs include short-chain fatty acids, hydroxamic acids, benzamides, and epoxides. The intracellular mechanisms of induction of the spermatocyte apoptosis by HDIs are suggested as histone deacetylase (HDAC) inhibition as MIE, histone acetylation increase, disrupted cell cycle, apoptosis, and spermatocyte depletion as KEs. The adverse outcome has been defined as testicular atrophy. The HDIs inhibit deacetylation of the histone, leading to an increase in histone acetylation. The apoptosis induced by the disrupted cell cycle leads to spermatocyte depletion and testis atrophy. This AOP may be one of the pathways induced by HDIs, which suggests the pathway networks of protein hyperacetylations.
[Abbreviation] AOP: adverse outcome pathway, HDAC: histone deacetylase, HDI: HDAC inhibitor, KE: key event, MIE: molecular initiating event, MAA: 2-Methoxyacetic acid, or Methoxyacetic acid

Evidence for chemical initiation (Histone deacetylase inhibition):
HDIs are classified according to chemical nature and mode of mechanism: the short-chain fatty acids (e.g., butyrate, valproate), hydroxamic acids (e.g., suberoylanilide hydroxamic acid or SAHA, Trichostatin A or TSA), cyclic tetrapeptides (e.g., FK-228), benzamides (e.g., N-acetyldinaline and MS-275) and epoxides (depeudecin, trapoxin A) [Richon et al., 2003; Ropero and Esteller, 2007; Villar-Garea et al., 2004]. There is a report showing that TSA and butyrate competitively inhibit HDAC activity [Sekhavat et al., 2007]. HDIs inhibit preferentially HDACs with some selectiveness [Hu et al., 2003]. TSA (Trichostatin A) inhibits class I and II of HDACs, while butyrate inhibits class I and IIa (HDACs 4, 5, 7, 9) of HDACs [Ooi et al., 2015; Park and Sohrabji, 2016; Wagner et al., 2015]. TSA inhibits HDAC1, 2, and 3 [Damaskos et al., 2016], whereas MS-27-275 has an inhibitory effect for HDAC1 and HDAC3 (IC50 value of ~0.3 microM and ~8 microM, respectively), but no effect for HDAC8 (IC50 value >100 microM) [Hu et al., 2003].

Regulatory relevance (Testicular atrophy):
The testicular atrophy assessment is important for assessing the side effects of the medicines such as anti-cancer drugs, as well as the hazard and risk of chemicals. The testicular atrophy including a decrease in testis weight and sperm count, fertility, decrease in morphology and function of the sperm, can become one of the main endpoints as the adverse effects of the therapeutics. The unexpected effects of the therapeutics may be predicted with this Adverse Outcome (AO). In terms of chemical risk assessment, the AO may be related to the health effects caused by the usage of pesticides or biocides.

Overall assessment:
1. Support for Biological Plausibility of KERs
MIE => KE1: Histone deacetylase inhibition leads to histone acetylation increase | Biological Plausibility of the MIE => KE1 is high. Rationale: Upon the inhibition of HDAC by HDIs, the acetylation of lysine in histone remains and it leads to transcriptional activation or repression, changes in DNA replication, and DNA damage repair. The activity of histone acetyltransferase (HAT) in testis nuclear protein was increased with MAA addition [Wade et al., 2008].
KE1 => KE2: Histone acetylation, increase leads to cell cycle, disrupted | Biological Plausibility of the KE1 => KE2 is moderate. Rationale: Gene transcription is regulated by histone acetylation [Struhl, 1998]. Acetylation of histones neutralizes the positive charge of the histones. Thus, less compacted DNA can be bound more easily by transcription factors and transcribed. In the models proposed for the relationship between histone acetylation and transcription, histone acetylation can be untargeted and occur at both promoter and non-promoter regions, targeted generally to promoter regions, or targeted to specific promoters by gene-specific activator proteins [Richon et al., 2000; Struhl, 1998].
KE2 => KE3: Cell cycle, disrupted leads to apoptosis | Biological Plausibility of the KE2 => KE3 is moderate. Rationale: Prolonged cell cycle arrest will lead to either senescence or apoptosis. Especially for fast-dividing and still differentiating cells, such an arrest will most certainly induce apoptosis as the normal cellular program cannot be followed.
KE3 => KE4: Apoptosis leads to spermatocyte depletion | Biological Plausibility of the KE3 => KE4 is moderate. Rationale: During development and in tissue homeostasis, apoptosis is needed to control organ size. If apoptosis is induced at a higher rate, one can assume it leading to atrophy of the target organ. Especially when target organ/target cells are fast replicating, abnormal levels of apoptosis will lead to depletion.
KE4 => AO: Spermatocyte depletion leads to testicular atrophy | Biological Plausibility of the KE4 => AO is moderate. Rationale: Spermatocyte depletion is one of the main characteristics of testicular atrophy.
2. Support for Essentiality of KEs
KE2: Cell cycle, disrupted | The essentiality of the KE2 is moderate. The rationale for the Essentiality of KEs in the AOP: HDAC1-deficient embryonic stem cells showed reduced proliferation rates, which correlates with decreased cyclin-associated kinase activities and elevated levels of the cyclin-dependent kinase inhibitor 1A, a cell cycle regulator p21 [Lagger et al., 2002]. Loss of HDAC1 leads to significantly reduced overall deacetylase activity, hyperacetylation of a subset of histones H3 and H4 [Lagger et al., 2002].
3. Empirical Support for KERs
MIE => KE1: Histone deacetylase inhibition leads to histone acetylation, increase | Empirical Support of the MIE => KE1 is high. Rationale: HDAC inhibitors increase histone acetylation in the brain [Schroeder et al., 2013]. The major empirical evidence came from the incubation of cell culture cells with small molecule compounds that inhibit HDAC enzymes followed by western blots or acid urea gel analysis. The first evidence was shown by Riggs et al. who showed that incubation of HeLa cells with n-butyrate leads to an accumulation of acetylated histone proteins [Riggs et al., 1977]. Later, it was shown that n-butyrate specifically increases the acetylation of histone by the incorporation of radioactive [3H]acetate and analysis of the histones on acid urea gels that allow the detection of acetylated histones [Cousens et al., 1979]. TSA was shown to be an HDAC inhibitor by acid urea gel analysis in 1990 [Yoshida et al., 1990] and good evidence for VPA as an HDAC inhibitor in vitro and in vivo was shown using acetyl-specific antibodies and western blot [Gottlicher et al., 2001].
KE1 => KE2: Histone acetylation, increase leads to cell cycle, disrupted | Empirical Support of the KE1 => KE2 is moderate. Rationale: Increase in histone acetylation by HDAC inhibition induces the cell cycle regulator expression and inhibits progression through the cell cycle. Histone acetylation regulates the gene transcriptional mechanism [Struhl, 1998]. Acetylation of histones promotes the RNA polymerase reaction [Allfrey et al., 1964; Pogo et al., 1966]. Since several results supported a model in which increased histone acetylation is targeted to a specific gene and occurs throughout the entire genome, not just the promoter regions, histone acetylation may lead to gene transcription of the cell cycle regulator [Richon et al., 2000].
KE2 => KE3: Cell cycle, disrupted leads to apoptosis | Empirical Support of the KE2 => KE3 is moderate. Rationale: Cell cycle arrests such as G1 arrest and G1/S arrest are observed in apoptosis [Li et al., 2012; Dong et al., 2010]. microRNA-1 and microRNA-206 repress CCND2, while microRNA-29 represses CCND2 and induces G1 arrest and apoptosis in rhabdomyosarcoma [Li et al., 2012].
KE3 => KE4: Apoptosis leads to spermatocyte depletion | Empirical Support of the KE3 => KE4 is high. Rationale: microRNA-21 regulates the spermatogonial stem cell homeostasis, in which suppression of microRNA-21 with anti-miR-21 oligonucleotides led to apoptosis of spermatogonial stem cell-enriched germ cell cultures and the decrease in the number of spermatogonial stem cells [Niu et al., 2011].
KE4 => AO: Spermatocyte depletion leads to testicular atrophy | Empirical Support of the KE4 => AO is high. Rationale: The testicular atrophy seen in 2-methoxyethanol (2-ME), or its major metabolite MAA, treated rats in vivo and in human, and rat in vitro culture was associated with spermatocyte depletion [Beattie et al., 1984].

Domain of applicability:
The AOP is applicable to the reproductively mature males in rats, mice and humans. The administration route or doses of HDAC inhibitors may affect the intensity of the toxicity.

Essentiality of the key events:
Key Event | Direct/Indirect Evidence
MIE: Histone deacetylase inhibition | HDAC inhibition induced testicular toxicity including testis atrophy [Miller et al., 1982]. HDAC inhibition in cell culture resulted in testicular toxicity including germ cell apoptosis and cell morphology change [Li et al., 1996].
KE1: Histone acetylation, increase | The HDAC inhibition induced cell death in spermatocytes in both rat and human seminiferous tubules [Li et al., 1996].
KE2: Cell cycle, disrupted | In HDAC1-/- fibroblast lines, an increase in the number of cells in the G1 phase and a decrease in the number of cells in the S phase were observed, which indicates the importance of HDAC inhibition in cell cycle regulation [Zupkovitz et al., 2010].
KE3: Apoptosis | HDAC inhibition leads to cell death through the apoptotic pathways [Falkenberg et al., 2014].
KE4: Spermatocyte depletion | The HDAC inhibition induced cell death in spermatocytes in both rat and human seminiferous tubules [Li et al., 1996]. The HDAC inhibitor treatment resulted in degeneration in spermatocytes in rat seminiferous tubules [Li et al., 1996]. The HDAC inhibition induced germ cell apoptosis in human testicular tissues [Li et al., 1996].

Weight of evidence:
Biological plausibility, coherence, and consistency of the experimental evidence
The available data supporting the AOP are logical, coherent, and consistent with established biological knowledge, whereas there are possibilities for alternative pathways.
Alternative mechanism(s) that logically present themselves and the extent to which they may distract from the postulated AOP
There are some other important apoptotic pathways that are involved in cell death, as well as other important spermatocyte signaling or mechanism influences testicular toxicity.
- p53 pathway
The study in which in vivo administration of trichostatin A (TSA), an HDI, in mice resulted in male meiosis impairment showed the involvement of p53-noxa-caspase-3 apoptotic pathway in TSA-induced spermatocyte apoptosis [Fenic et al., 2008]. Another study showed that MAA-induced up-regulation of p21 expression is mediated through histone hyperacetylation and independent of p53/p63/p73 [Parajuli et al., 2014].
- NF-kappaB pathway
The present AOP focuses on the p21 pathway leading to apoptosis, however, alternative pathways such as NF-kappaB signaling pathways may be involved in the apoptosis of spermatocytes [Wang et al., 2017].
- Communication with Sertoli cells
The present AOP focuses on testicular atrophy by HDAC inhibition-induced apoptosis in spermatocytes, however, the signaling in Sertoli cells may be involved in testicular atrophy. Sertoli cell secretes GDNF, FGF2, CXCL12, or Ccl9 molecules, which results in the activation of RET, FGFR, CXCR4, or CCR1 signaling in spermatogonial stem cells, respectively [Chen and Liu, 2015].
- Decrease in deoxynucleotide pool by MAA
MAA induces a decrease in the deoxynucleotide pool, resulting in apoptosis, which may be an alternative pathway other than the p21-mediated pathway [Yamazoe et al., 2015]. Inhibition of 5,10-CH2-THF production by MAA may decrease deoxynucleotide pool in spermatocytes [Yamazoe et al., 2015].
- Spermatocyte depletion by necrosis
Spermatocyte may be decreased by necrosis. Cell death mechanisms other than apoptosis, such as necrosis, may be considered for spermatocyte depletion.

Known modulating factors:
Modulating Factor (MF) | Influence or Outcome | KER(s) involved
| |

Quantitative considerations:
Concordance of dose-response relationships
This is a quantitative description of dose-response relationships from MIE to AOP. But some KE relationships individually are not fully supported with dose-response relationships, while there is empirical evidence to support that a change in KEup leads to an appropriate change in the respective KEdown.
Temporal concordance among the key events and adverse outcome
Temporal concordance between MIE and AOP has been described with in vivo experimental data. Empirical evidence shows temporal concordance between MIE and the individual KEs, however, the temporal concordance among the individual KEs and AO is not fully elucidated.
Strength, consistency, and specificity of association of adverse outcome and initiating event
The scientific evidence on the linkage between MIE and AO has been described.
The quantitative understanding of the AOP in terms of indirect relations between HDAC inhibition and testicular atrophy was examined in in vivo experiments [Foster et al., 1983; Miller et al., 1982].

Potential applications:
The AOP may be useful in the risk assessment on several types of HDI molecules including anti-cancer drugs, as well as other types of chemicals, biocides, or pesticides. HDAC inhibitors nowadays have been utilized as therapeutics for cancer or neurology disease, and the adverse effects of HDAC inhibitors should be evaluated. This AOP elucidating the pathway from HDAC inhibition to testicular atrophy may provide important insights into the potential toxicity of HDAC inhibitors. It also provides a basis for the HDAC inhibition-induced epigenetic alteration and cell death. HDAC inhibitors such as rocilinostat/ricolinostat are clinically evaluated as anti-cancer drugs in clinical trials [Yee et al., 2016]. The AOP may be useful for the risk assessment of chemicals, since possible applications of HDAC inhibitors include the enhancement of salinity tolerance to increase agricultural sustainability. Other potential applications of the AOP include the risk assessment of biocides or pesticides, considering that HDAC inhibitors are being investigated as insecticides or amoebicides [Bagnall et al., 2017; Lee et al., 2020].

References:
Allfrey, V. et al. (1964), "Acetylation and methylation of histones and their possible role in the regulation of RNA synthesis", Proc Natl Acad Sci 51:786-794
Bagnall, N.H. et al. (2017), "Insecticidal activities of histone deacetylase inhibitors against a dipteran parasite of sheep, Lucilia cuprina", Int J Parasitology: Drugs Drug Resistance 7(1):51–60 https://doi.org/10.1016/j.ijpddr.2017.01.001
Beattie, P.J. et al. (1984), "The effect of 2-methoxyethanol and methoxyacetic acid on Sertoli cell lactate production and protein synthesis in vitro", Toxicol Appl Pharmacol 76:56-61
Chen, S. and Liu, Y. (2015), "Regulation of spermatogonial stem cell self-renewal and spermatocyte meiosis by Sertoli cell signaling", Reproduction 149:R159-R167
Cousens, L.S., et al. (1979), "Different accessibilities in chromatin to histone acetylase", J Biol Chem 254:1716-1723
Dong, Q. et al. (2010), "microRNA let-7a inhibits proliferation of human prostate cancer cells in vitro and in vivo by targeting E2F2 and CCND2", PLoS One 5:e10147
Fenic, I. et al. (2008), "In vivo application of histone deacetylase inhibitor trichostatin-A impairs murine male meiosis", J Andro 29:172-185
Foster, P.M. et al. (1983), "Testicular toxicity of ethylene glycol monomethyl and monoethyl ethers in the rat", Toxicol Appl Pharmacol 69:385-39
Gottlicher, M. et al. (2001), "Valproic acid defines a novel class of HDAC inhibitors inducing differentiation of transformed cells", EMBO J 20:6969-6978
Lagger, G. et al. (2002), "Essential function of histone deacetylase 1 in proliferation control and CDK inhibitor repression", EMBO J 21:2672-2681
Lee, H-A. et al. (2020), "Application of histone deacetylase inhibitors MPK472 and KSK64 as a potential treatment option for Acanthamoeba keratitis" Antimicrob Agents Chemother 64:e01506-20 https://doi.org/10.1128/AAC.01506-20
Li, L. et al. (2012), "Downregulation of microRNAs miR-1, -206 and -29 stabilizes PAX3 and CCND2 expression in rhabdomyosarcoma", Lab Invest 92:571-583
Li, L.H. et al. (1996), "2-Methoxyacetic acid (MAA)-induced spermatocyte apoptosis in human and rat testes: an in vitro comparison", J Androl 17:538-549
Miller, R.R. et al. (1982), "Toxicity of methoxyacetic acid in rats", Fundam Appl Toxicol 2:158-160
Niu, Z. et al. (2011), "microRNA-21 regulates the self-renewal of mouse spermatogonial stem cells", Proc Natl Acad Sci 108:12740-12745
Parajuli, K.R. et al. (2014), "Methoxyacetic acid suppresses prostate cancer cell growth by inducing growth arrest and apoptosis", Am J Clin Exp Urol 2:300-312
Pogo, B. et al. (1966), "RNA synthesis and histone acetylation during the course of gene activation in lymphocytes", Proc Natl Acad Sci 55:805-812
Richon, V.M. et al. (2000), "Histone deacetylase inhibitor selectively induces p21WAF1 expression and gene-associated histone acetylation", Proc Natl Acad Sci 97:10014-10019
Riggs, M.G. et al. (1977), "N-butyrate causes histone modification in HeLa and friend erythroleukaemia cells", Nature 268:462-464
Schroeder, F.A. et al. (2013), "A selective HDAC 1/2 inhibitor modulates chromatin and gene expression in brain and alters mouse behavior in two mood-related tests", PLoS One 8:e71323
Struhl, K. (1998), "Histone acetylation and transcriptional regulatory mechanisms", Gene Dev 12:599-606
Wade, M.G. et al. (2008), "Methoxyacetic acid-induced spermatocyte death is associated with histone hyperacetylation in rats", Biol Reprod 78:822-831
Wang, C. et al. (2017), "CD147 regulates extrinsic apoptosis in spermatocytes by modulating NFkB signaling pathways", Oncotarget 8:3132-3143
Yamazoe, Y. et al. (2015), "Embryo- and testicular-toxicities of methoxyacetate and the related: a review on possible roles of one-carbon transfer and histone modification", Food Safety 3:92-107
Yee, A.J. et al. (2016), "Ricolinostat plus lenalidomide, and dexamethasone in relapsed or refractory multiple myeloma: a multicentre phase 1b trial", Lancet Oncol 17(11):1569-1578 https://doi.org/10.1016/s1470-2045(16)30375-8
Yoshida, M. et al. (1990), "Potent and specific inhibition of mammalian histone deacetylase both in vivo and in vitro trichostatin A", J Biol Chem 265:17174-17179
Zupkovitz, G. et al. (2010), "The cyclin-dependent kinase inhibitor p21 is a crucial target for histone deacetylase 1 as a regulator of cellular proliferation", Mol Cell Biol 30:1171-1181